MIG3 regulon
Saccharomyces cerevisiae S288c, YEASTRACT+

Systematic name: YER028C
Product: Mig3p
Targets: 2587 genes: 9 with DNA binding evidence, 2583 with expression evidence, 5 with both
Sign: positive means that the factor raises the gene's expression

Chip-on-chip (direct evidence; Harbison 2004, PMID 15343339). Strain S288c. Condition: YPD medium; mid-log phase. Genes bound (9):
ROT2, YCR018C-A, MAK32, SOR2, DSF1, YER189W, YRF1-2, IGD1, HXT16

Microarray analysis - wt vs TF mutant (indirect evidence; Westholm 2008, PMID 19087243). Strain S288c. Condition: Exponential phase cells growing in YPD (2% glucose). Genes negatively regulated (2):
MRK1, INO2

Microarray analysis - WT vs TF Deletion (indirect evidence; Lewis 2012, PMID 23275883). Strain YPS163-1. Condition: Grown in YPD [1% (w/v) yeast extract, 2% (w/v) bactopeptone, 2% (w/v) glucose] medium. Transcription factor gene deletion. Genes positively regulated (1):
STL1

Microarray analysis - wt vs TF overexpression (indirect evidence; Lewis 2012, PMID 23275883). Strain S288c. Condition: YPD medium; mid-log phase. Genes negatively regulated (9):
NTG1, SUP5, SUP61, YNCL0008W, YNCO0019W, YNCD0017W, YNCF0004C, YNCF0009C, YNCO0008W

Microarray analysis - wt vs TF overexpression (indirect evidence; Lewis 2012, PMID 23275883). Strain S288c. Condition: YPD medium; mid-log phase. Genes positively regulated (1):
YNCQ0013W

Invertase - wt vs TF mutant (indirect evidence; Lutfiyya 1996, PMID 8756637). Strain S288c. Condition: YPD medium; mid-log phase. Genes negatively regulated (1):
HXT2

lacZ - wt vs TF mutant (indirect evidence; Lutfiyya 1998, PMID 9832517). Strain S288C. Condition: Glucose repression; Exponential phase cells cultivated in YP medium with 4% glucose as carbon source. Genes negatively regulated (1):
MIG1

Microarray analysis - WT vs TF Deletion (indirect evidence; Westholm 2008, PMID 19087243). Strain BY4742. Condition: Grown overnight on YPD with 2% glucose at 30°C, diluted to OD600 = 0.2, and then grown to an OD600 = 1. Genes negatively regulated (47):
YBR206W, MAL32, FUS1, YDL071C, SIR2, EKI1, NVJ3, REF2, MET32, GIC2, FDC1, PAU2, YEL028W, PAC2, SPO73, GLE2, SWP82, RET2, CWC23, SDS23, MIG1, MCY1, EAT1, DAM1, NAT2,
OKP1, BRF1, PAU12, COS8, RPP1, STE12, FKH1, MOB1, SSM4, YIL001W, PET130, MCM22, BMT6, GCD10, AGA1, YOL014W, HIR2, CRC1, YAR068W, TEC1, MIP6, YER006C-A

Microarray analysis - WT vs TF Deletion (indirect evidence; Westholm 2008, PMID 19087243). Strain BY4742. Condition: Grown overnight on YPD with 2% glucose at 30°C, diluted to OD600 = 0.2, and then grown to an OD600 = 1. Genes positively regulated (77):
SSK22, MDH3, PST1, SPO71, TRS85, PKH3, GAL83, MIG3, SAP1, FCY21, TPO2, YJL206C, DAS1, SFH5, UTP10, TES1, CCT5, YUH1, AAD10, YPK1, MTC2, CWP2, LAC1, IRS4, RQT4,
YKR045C, NAP1, MTD1, SRL3, SHM2, TML25, NHA1, STM1, SWI6, MDM30, ROM2, STP3, BER1, ECM30, SEC39, ECM7, ITT1, LAF1, ADE17, YMR194C-A, DFG5, ZDS1, PFS2, YPT11, PPN2,
PBR1, YCK2, ALF1, ARK1, SPT20, IRC23, STD1, TFC7, ADE2, RFM1, MCH5, SAM4, VMA11, FLC1, RLM1, YPL088W, YPR148C, MMS1, FLC2, YAL037W, ADE1, KTD1, SNR19, SNR55, SNR73,
SNR75, SNR77

Microarray analysis - WT vs TF Deletion (indirect evidence; Reimand 2010, PMID 20385592). Strain BY4741; S288C; R1158. Condition: Standard YPD conditions Dataset ewxtracted from The Longhorn Array Database (LAD). Transcription factor gene deletion. Genes positively regulated (105):
YBR089W, OPY1, CKS1, TSC10, YCR050C, GLE1, GGC1, IWR1, YDL094C, ARP2, BMH2, DPP1, MRP1, MIG3, VHR2, AVT6, PEA2, YER152C, OXA1, YFL068W, EMP47, GAT1, MDJ1, QCR6, RET2,
CUL3, MCY1, TIM21, YGR035C, VHT1, RTS3, CLC1, PUS6, YRF1-3, ERG11, CUP1-1, YHS7, YCK1, CRP1, LNP1, RPN10, YIL060W, DOT5, DSN1, ERG20, LCB3, NNF1, BAT2, DAN1, ADD66,
DBR1, CTK1, OAC1, YNK1, PHD1, MLO50, SIC1, ALT1, YLR101C, TOS4, YLR269C, YLR349W, ILV5, MRPL4, YLR458W, DAT1, YOX1, MIX17, FDO1, CLN1, CUE1, DSK2, LIP1, KRE1, RFA2,
ZIM17, STB1, TOS6, PCL1, MET2, YNL266W, RHO5, DMA2, YNL058C, YNL057W, ARC35, MCH4, CSI2, HST3, BUB3, CDC21, UFE1, MCT1, WTM1, MUM3, SNX3, SCP1, SVS1, ALD6, LGE1,
SWI1, TIP41, PIN4, CPP1, YDR365W-B

Microarray analysis - WT vs TF Deletion (indirect evidence; Reimand 2010, PMID 20385592). Strain BY4741; S288C; R1158. Condition: Standard YPD conditions Dataset ewxtracted from The Longhorn Array Database (LAD). Transcription factor gene deletion. Genes negatively regulated (59):
DFP3, SNT1, ATG15, HEM25, CYK3, STP4, BSC1, SLY1, YDR222W, VHS1, SNX41, RPO41, HSP12, OLE1, CAF130, TPO2, YGR139W, YGR151C, MGA1, RIE1, YHL005C, HXT1, IMA3, NRE1, MLO127,
SFK1, YLR297W, STP3, NAM2, INA1, YLR416C, YLR428C, TAF8, YAP1, SPO20, MSS1, RCH1, ARG80, YPK2, EUC1, FOL3, NDE1, YGP1, AQR1, ARE2, YNR066C, PFK27, IZH4, IZH2, HER1,
MPD1, HFI1, YPL216W, YPL077C, ISM1, CIP1, YAT1, YRO2, ECM2

Microarray analysis - TF Over-expression vs WT (indirect evidence; Lewis 2012, PMID 23275883). Strain BY4741. Condition: Grown in SC -Uracil medium containing  2% galactose vs. 2% dextrose. Transcription factor gene overexpression. Genes negatively regulated (652):
PAU8, YAL065C, FLO9, PHO3, RAD16, TKL2, TPS1, BMT2, ADH5, YSW1, CNS1, AMN1, SSE2, YPC1, PCH2, PGI1, NGR1, SDS24, AAG1, THI2, REI1, PAF1, SPS22, GFD2, GRX1,
HIS4, BIK1, AGP1, PGK1, HXT15, THI13, HO, HBT1, FMP45, YDL221W, YDL218W, GDH2, NOP6, YDL196W, PAR32, YDL172C, UGX2, NOP14, SCM3, RGT2, ATG20, NDE2, PRM7, BSC1, GPR1,
SLM3, DIA3, GPM2, SLX5, NTH1, SNQ2, FAL1, MRH1, CPP3, NRG1, FMP16, SPO71, INO2, ENT5, HSP42, UBC1, SND1, RAD9, SPR28, CRF1, TRS23, YAP6, YDR278C, TFB1, YDR340W,
EAF1, ESF1, ARO10, COI1, ATO3, NCB2, UTP5, HPT1, TSA2, SPP41, PUF6, RBA50, IRC4, YDR544C, YRF1-1, YEL077C, YEL075C, YEL067C, PAU2, GLY1, UBC8, NOP16, TIR1, YAT2, MIG3,
ZRG8, ERG28, FCY2, GPP2, YER079W, UTP7, YER084W, SHC1, YER121W, NSA2, LCP5, SPI1, YER158C, BUR6, RPH1, YER189W, YRF1-2, YFL068W, YFL067W, YFL065C, YFL064C, THI5, LAM5, BUD27, GAT1,
PAU5, HSP12, IES1, YFR018C, RRT5, PHO4, YFR035C, SAP155, PAU11, ZIP2, YGL235W, YGL199C, ARI1, AMS1, MLC1, TOS8, YGL088W, SGF73, PUS2, SDS23, OLE1, RIM8, HOP2, SCW11, SEC9,
UGA1, BUD9, RME1, FMP48, ERG25, GID10, PAC10, YGR079W, CTT1, MEP1, SYF2, YGR130C, THI4, YGR176W, FYV8, SNG1, YHB1, PEX21, SOL4, MGA1, ENO1, RAD2, TAF1, YOR1, YGR293C,
PAU12, YRF1-3, YHL049C, ARN2, PAU13, ARN1, OCA5, WSC4, OTU2, YHL012W, STE20, SHU1, GPA1, STP2, YHR022C, BCD1, CUP1-1, CUP1-2, VMA22, PCL5, LRP1, RTC3, RPF1, HXT5, YHR131C,
ARO9, SPS100, YHR140W, YHR145C, PEX18, ROF1, NVJ1, YHR214W, YHR214W-A, YHR217C, YHR218W, YHR219W, YIL177C, PAU14, CSS1, POT1, MLP2, OM45, ASG1, PRM5, SDP1, HOS4, COX5B, SHQ1, UTP25,
RNR3, YIL060W, YIL055C, MET30, PRM2, YIL014C-A, RPR2, MGA2, YJL225C, YJL218W, OPT1, YJL211C, ATG36, TPK1, FMP33, PIR5, HSP150, ROQ1, URA2, MTC1, NCA3, SAP185, MPP10, MHO1, TDH2,
BNA2, SFC1, URA8, CPA2, HMS2, THI11, YJR157W, HXT16, YKL177W, EBP2, NNK1, YKL162C-A, GPM1, NNR2, LTV1, YKL107W, YKL106C-A, SEG2, RRP14, OSI1, FBA1, OAR1, LPX2, PHD1, MAE1,
SKA1, DBP7, GAP1, PLN1, FMP46, RPF2, PCK1, BAS1, YLL067C, YLL066C, GTT2, YLL056C, RIX7, FRA1, ISA1, YEH1, PML1, YLR030W, FCF2, NRS1, LAM6, BUD20, EMP46, YLR108C, AHP1,
PUT1, GID11, YLR156W, YLR159W, YLR161W, IDP2, TFS1, IFH1, THI7, NDL1, HAP1, BOP2, DCS1, YLR326W, CIS1, YLR349W, FBP1, DUS3, YLR402W, INA1, ATG23, CAR2, YLR462W, YLR464W, YRF1-4,
YRF1-5, YML133C, MSC1, HMG1, FPR3, HUG1, YML053C, PLB2, SPO20, PEX9, EIS1, YMR075C-A, SNZ1, SRT1, SPG4, EUC1, ADE17, YMR122C, DDR48, PAI3, SIP18, YMR181C, RGM1, CEF1, RNT1,
CUS1, YMR265C, RSN1, YMR320W, SNO4, ERR3, YRF1-6, YNL338W, THI12, PRM1, YNL234W, POP1, GCR2, YNL198C, YNL195C, YNL194C, UBP10, RHO5, YNL179C, YGP1, DBP2, NOP15, RAS2, PHO23, NST1,
SNN1, AQR1, SNI445, BOP3, NCE103, YNL019C, HEF3, SPO1, ACC1, ARE2, MPP6, AGA1, NOG2, FRE4, YNR064C, DSE4, YOL160W, ENB1, HPF1, ZPS1, GRE2, PFK27, GAS4, MDH2, PKH2,
ADH1, PHM7, RTG1, DDR2, LDS2, PSK2, TOP1, YOR019W, PEP12, STD1, ETT1, VHS3, YOR062C, YOR072W, RTS2, BUD21, BAG7, SPP2, DCS2, NOC2, AIM41, DSE3, RRP36, YOR289W, RRS1,
CPA1, FAA1, PDR10, YOR338W, UBC11, TYE7, FDH1, YOR389W, HSP33, ERR1, YRF1-7, ERR2, HSP32, DIP5, GRE1, FMP40, HRR25, AFT2, RSA1, GUP2, MF(ALPHA)1, CUP9, OYE3, DAP1, PET20,
AIM44, PRM4, NOP53, GIP3, ISU1, YPL114W, CAR1, DPC25, SSU1, RLM1, YPL088W, GCR1, CWC27, NOP4, SKS1, IRC15, YPR015C, GLN1, JID1, ROX1, YPR078C, ASR1, MRD1, MEP3, RRP15,
ASN1, SUE1, HPA2, YPR202W, YPR203W, AI2, SNR161, SNR81, SNR82, SNR84, SNR86, BDH2, BDH1, PEX22, ACS1, FLC2, CYC3, CDC19, MAK16, YAT1, SWH1, FLO1, YAR066W, YAR068W, PHO11,
YBL113C, YBL111C, PAU9, YBL107W-A, ROX3, ATG8, YBL055C, TOD6, MOH1, RRT1, ECM13, FUI1, HAP3, LDB7, RER2, UGA2, YBR013C, QDR3, YRO2, YBR062C, NRG2, TIP1, TAT1, AAC3, SIP4,
PRY1, PRY3, TDH1, UBX6, IRC18, HCA4, YPL276W, FDH2, YCL019W, YDR034C-D, YBL005W-B, SNR19, YDR098C-B, SNR17B, YDR170W-A, YDR316W-B, LYS20, YEL076C, IMP21, YEL076C-A, YER138C, YER137C-A, YFL002W-A, SNR17A, YGR038C-B,
SNR190, YGR109W-B, YGR109W-A, SNR11, RDN5-6, YIL134C-A, YIL080W, YLR157C-B, SNR14, RDN37-2, LYS21, YLL066W-B, YLR157C-A, SNR189, NME1, YML039W, YML040W, YMR045C, SNR10, YNL284C-B, SNR18, AMK1, HXT12, YOR142W-B, SNR13,
YOR343W-B, YOR343W-A, YRF1-8, YPL257W-B, SNR191, YBL005W-A, YJL047C-A, SNR3, SNR30, SNR32, SNR33, SNR34, SNR35, SNR37, SNR4, SNR40, SNR42, SNR45, SNR46, SNR47, SNR5, SNR55, SNR56, SNR6, SNR63,
SNR64, SNR66, SNR68, SNR7-L, SNR70, SNR9, YDR210W-B, YDR261C-D, YDR261W-A, YDR261W-B, YFL002W-B, YGR161W-B, YLR410W-B, YMR046C, YMR050C, YNL054W-B, YOR192C-B, YOR192C-C, YNCD0024C, RNA170, NAG1, RPR1, SCR1, ADF1, YLR157W-D,
SNR85, YCL048W-A, CMI8, YER190C-B, RDN5-4, RDN5-5, YAL019W-A, YBL113W-A, YDR545C-A, YEL077W-A, YFR036W-A, YGR296C-A, YGR296C-B, YHL050W-A, YHR219C-A, YIL177W-A, YJL225W-A, YKR035C, YLL067W-A, YLL066W-A, YLR466C-A, YLR467C-A, YML133W-B, YNL339W-A, YOR396C-A,
YPL283W-B, YPL283W-A

Microarray analysis - WT vs TF Deletion (indirect evidence; Lewis 2012, PMID 23275883). Strain BY4741. Condition: Grown in YPD [1% (w/v) yeast extract, 2% (w/v) bactopeptone, 2% (w/v) glucose] medium. Transcription factor gene deletion. Genes positively regulated (267):
YAL066W, ATG14, YBR144C, YBR174C, DTR1, YBR184W, PCH2, ATG12, PHO89, VBA3, FYV5, YCL046W, CWH36, YCL001W-A, YCR022C, RRT12, GIT1, YCR099C, HXT15, YDL228C, YDL186W, UGX2, YDL159W-A, MSH5, YDL094C,
NDE2, YDL068W, KNH1, YDL009C, YDR010C, MLG1, ATG31, YDR034C-A, ARP10, VPS61, YDR157W, CSN9, YDR199W, YDR262W, YDR269C, ZIP1, HIM1, MCM21, YDR360W, NKP1, YDR396W, SPS2, API2, YDR526C, UTR5,
YER066C-A, LDM1, YER091C-A, UBP9, YER121W, DMC1, YER181C, DAK2, MSH4, FAR7, IRC6, YGL230C, POX1, YGL185C, MND1, YGL182C, RCK1, YGL149W, YGL132W, YGL081W, YGL074C, YGL069C, YGL052W, YGL034C, HOP2,
YGL024W, BIL2, BRP1, YGR022C, FMP48, MCO32, SPR3, YGR064W, GID10, CLD1, YGR115C, YGR293C, SPO11, YLF2, YHL012W, SPO13, YHR022C, LIN1, PEX18, SSP1, YIL168W, SDL1, SPO22, HOP1, YIL054W,
YIL032C, DAL1, YJL195C, PFD1, YJL169W, PIR5, YJL152W, YJL135W, YJL009W, PET191, YJR114W, YJR157W, PXA2, YKL147C, YKL136W, RCI50, YKL131W, CUE2, YKR005C, YKR033C, DAL80, YKR047W, SPO75, YLR012C, YLR030W,
YLR031W, YLR041W, YLR076C, EMP46, YLR101C, YLR111W, YLR124W, PCD1, UPS2, QRI5, YLR230W, YLR235C, ATG39, YLR326W, YLR338W, PSY3, YLR400W, YLR416C, PRM6, YML009C-A, SPO20, PEX9, FDO1, YIM2, ATG16,
ADG3, ATR2, CAT8, ERR3, PAU19, YNL324W, MSB3, YNL226W, SLZ1, YNL174W, YNL146W, MLS1, YNL057W, MRX15, YNR068C, YNR071C, YOL163W, PTH4, PSH1, YOL046C, YOL024W, YOR008C-A, HMS1, PEP12, UFE1,
RTS2, YOR139C, SYC1, FYV12, SPR1, SPR2, SSP2, OSW1, MUM3, YOR331C, UBC11, RAD17, YPL238C, SSO1, PRM3, MLH3, PXA1, SPO19, MEI5, YPL102C, MFM1, SRL4, SMA1, YPR014C, YPR027C,
YPR044C, YPR064W, YPR123C, YPR142C, SUE1, AOS1, OPT2, Q0032, PEX22, YAL034C-B, YAR030C, YAR047C, YBL077W, IAI11, FMP23, YJL067W, YJL064W, SDH9, LOH1, YPL276W, YBR182C-A, TYC1, YER188C-A, YGR204C-A, YHR086W-A,
DPI8, YLR264C-A, YLR466C-B, GIP2, YMR315W-A, YNL042W-B, MIP6, YOR381W-A, YPL038W-A, YLR412C-A, RPM1, DPC7, YAL047W-A, YAL037C-B, YCR081C-A, YDL025W-A, YEL034C-A, YEL020C-B, YER023C-A, YER107W-A, YFR036W-A, YGL063C-A, YHL034W-A, YHL019W-A, YHL006W-A,
YHL002C-A, YHR070C-A, YHR137C-A, YIL156W-A, YIL071W-A, YIL068W-A, YIR017W-A, YIR023C-A, YJL222W-A, YJL026C-A, YLL044W, YML031C-A, YMR307C-A, YOR161W-B, YOR329W-A, YPL250W-A, YPL135C-A

Microarray analysis - wt vs TF mutant (indirect evidence; Lewis 2012, PMID 23275883). Strain S288c. Condition: YPD medium; mid-log phase. Genes positively regulated (260):
TIM12, CYC8, CKS1, COS111, OM14, POP4, YBR277C, YBR284W, SUL1, PAU24, LRE1, MGR1, HBN1, KCC4, LDB16, RBP95, YCR025C, IMG1, AHC2, HMRA1, YCR102C, PAU3, ADY3, YDL211C, UGA4,
RPL31A, YRB1, GAL3, DAD1, KRS1, RRG1, TVP23, AFR1, YDR102C, RPA14, TAF10, UME6, CPP2, DAD4, RPP2B, YDR426C, PKH3, SDC1, RPL27B, SNM1, RPL37B, GRH1, PAU10, YDR543C, YEL075W-A,
YEL074W, YEF1, MTC7, YEL023C, GIM4, CHZ1, FIR1, YER039C-A, THO1, SBH1, YER188W, YFL063W, HFM1, EMC4, BOL2, YGL165C, SOH1, RPL24A, ACB1, NQM1, RPL11B, PDC6, ASK10, NUP57, RPL24B,
BUB1, AMA1, BNS1, BRF1, NOP19, GND2, EFG1, UPA1, IMA1, COS8, RPL14B, BRL1, VMA10, YHR095W, ERP5, ANS1, YCK1, SPL2, REC104, PHO12, XBP1, YIL100W, FMC1, AIM19, YRB2,
RPL34B, SNL1, DSN1, YVH1, YPS6, PAU15, PAU1, HXT9, CDC6, RFA3, YJL156W-A, YJL119C, SET4, PHS1, RRN7, RPC17, HUL4, ANB1, TMH11, STE18, PGU1, CMC1, VPH2, MIF2, MDH1,
YKL076C, ELM1, IXR1, CCE1, SFT1, KAE1, YKR040C, SIS2, YKR073C, GEX2, PAU18, YLL059C, JLP1, SSA2, SPA2, COX17, AFB1, EMA19, XYL2, PDC5, ENT2, YLR252W, TMA7, RED1, YLR279W,
RPS30A, ATP14, YLR334C, YLR374C, CTR3, BER1, RPN13, ATG17, YLR460C, PAU4, YLR463C, YLR465C, NGL3, DAT1, YML101C-A, DUS1, TRM9, GIS4, YMR007W, STB2, YMR057C, MOT3, VPS20, YMR086C-A, MED11,
YMR114C, EPO1, JLP2, HOT1, RRN9, ZDS1, YMR290W-A, UPA2, SNO2, CLA4, SUI1, TDA7, YNL109W, MET4, YNL089C, FKH2, YNL058C, MSG5, YNL043C, YNL018C, HUB1, PUL3, MAN2, PAU6, CSS3,
IMA2, GAL11, YOL029C, AHC1, CIN5, TOM6, YOR053W, VAM3, YOR121C, RFM1, YOR300W, BIL1, REV1, VTS1, YOR379C, PAU21, PAU22, YPL278C, ACM1, THI21, YPL216W, YPL185W, FRK1, DBP1, RPS6A,
SEC16, MNN9, MET31, YPR099C, LOA1, YPR150W, CSA1, DPM1, BOL3, CDC24, POP5, FUN30, SSA1, RPL32, MRP21, YBL081W, YEL1, YBL028C, LSM2, GRX7, YBR032W, GIP1, UBC4, COA3, NSP1,
YCR108C, YFL041W-A, YHL009W-A, YIR018C-A, YMR001C-A, YJL077W-B, SNR76, YNCM0020W, YNCI0002W, PWR1

Microarray analysis - wt vs TF mutant (indirect evidence; Lewis 2012, PMID 23275883). Strain S288c. Condition: exposure to 5% ethanol for 30 min. Genes positively regulated (144):
RXT2, MUD1, BEM1, HPC2, SHG1, KAR4, FUS1, MATALPHA2, HMRA2, YPD1, DTD1, YDL187C, UGA3, ENT1, RPN5, YDL129W, BUG1, SNU23, PEX19, MTF2, PRP9, NSI1, DOS2, RAD55, VPS41,
NUM1, NBP2, CDC37, NGG1, NVJ3, SAS4, AHA1, SIR4, MET32, PRO1, PEP7, SEM1, SLF1, EAF5, HEM14, ACA1, SSA4, FLO8, YER137C, YER138W-A, PEA2, UBP3, RAD4, LOC1, AIP5,
ECO1, STR3, DUO1, DST1, CGR1, SWC4, TFG2, POP6, ECL1, OKP1, RNH70, SPO12, SET5, SLM1, PIG2, IRR1, URM1, PRP21, RPB4, SPT10, MAD3, MRX12, CAL4, LSM8, EAF6,
RMA1, UTP11, STB6, YKL063C, BLI1, CSE4, PRP40, MIC60, RQT4, DID2, UTP30, VPS501, FLO10, YLL054C, HSP104, LOT6, SNF7, YKE2, HMX1, IMH1, CWC24, YLR363W-A, SPP382, SIR3, NBP1,
GIM5, BET5, MFT1, CYB2, SUB1, ATX1, RAD50, SQS1, KAR1, LSM7, YAF9, YPT53, YDJ1, SIS1, RPC34, MSN1, GPD2, SMC5, SIL1, TIR2, STI1, LEO1, ULS1, TOA1, RUD3,
WTM2, TMA16, RPN8, YOR387C, HSP82, ICL2, MCM16, LTP1, YBL036C, YBL029W, ECM2, HSP26, SMC3, CHM7, BET4, MAD2, PCC1, YJL113W, YSF3

Microarray analysis - TF Over-expression vs WT (indirect evidence; Lewis 2012, PMID 23275883). Strain BY4741. Condition: Grown in SC -Uracil medium containing  2% galactose vs. 2% dextrose. Transcription factor gene overexpression. Genes positively regulated (589):
YBR099C, MRPL36, MRPS9, IFA38, SWD3, RPS6B, YBR184W, MBA1, RPS9B, YBR190W, RPL21A, YBR191W-A, YBR206W, PDB1, GPX2, DUT1, TSC10, DUG2, HAB1, CTP1, YBR292C, MAL33, MAL31, MAL32, YCL065W,
FYV5, POF1, YCL041C, YCR023C, RPS14A, YCR043C, ERS1, GIT1, EMA35, MPH2, SOR2, GYP7, MFG1, GGC1, SNF3, RPL35A, YDL158C, CRD1, PMT5, RPS16B, MRK1, CBS1, COX9, IDP1, PSA1,
STP4, YDL016C, ATP16, MLG1, BAP3, RPS13, IPT1, SNF11, SED1, GIS1, TVP15, MRX14, YDR133C, CCW22, HOM2, UPS3, ADR1, HTA1, MRPL7, VHS1, DIN7, MTH1, MGP12, SUR2, ATP5,
GPI11, ASP1, TIM11, MRX8, HXT7, HXT6, HXT3, TRR1, KEI1, ATP17, PDR15, ERD1, BNA7, PPM1, RPS17B, RPS18A, PFA5, SAM2, LPP1, QCR7, CAB1, FIT1, YDR535C, STL1, DLD3,
PRB1, SDD1, AFG1, BUD16, PMP2, GLC3, PMI40, NTF2, FAA2, MXR1, SPO73, ISD11, RGI1, ARG56, RPS24A, DOT6, MET6, RAD51, RPS8B, RPL23B, COX15, ADK2, YER186C, AQY3, ZNF1,
SEC53, AGX1, CAF16, YFR006W, YFH7, CMK1, GSY1, IGD1, CSS2, HIS2, RPL29, KEG1, HXK1, HXK2, RMR1, OST5, VRG4, SDT1, MIG2, DSD1, COX13, YGL188C, COX4, LYS5, RPL9A,
RPL1B, RPS2, ARO5, RPL28, YGL081W, MNP1, ERV14, MST27, HEM2, OCH1, RPL30, KAP122, MPO1, MSB2, RPS25A, GSC2, TIM21, RPL26B, YGR035C, ORM1, SCM4, YGR050C, YGR067C, YGR073C, SMD1,
PCP1, VOA1, RPS23A, ASN2, YGR137W, YGR139W, MRPS35, PEX35, RNR4, YGR182C, QCR9, TRX2, RPS0A, MPC3, APL6, BIO2, MAL11, MAL12, RIM4, SPO11, RPS20, LEU5, ARG4, VMA16, YHR033W,
PUT2, DOG2, DOG1, SMF2, COX6, PAN5, HXT4, HXT1, TRR2, GGA2, DMA1, COX23, CIA2, IGO2, NSG1, RPL42B, CHS7, SOL3, FMO1, GND1, RPS4B, BAT1, YHR210C, SOA1, SUC2,
GUT2, RPL40A, YIL141W, AXL2, RPL16A, KGD1, AYR1, SIM1, POG1, YIL089W, YIL086C, RPS24B, APQ12, ATG45, RPL2B, TIR3, EST3, YIR016W, MET28, MRS1, DCG1, NRE1, REE1, HXT8, RPS22A,
RPL39, MNN5, TOH1, ASG7, QCR8, FAR1, INO1, MEF2, MRPL49, RNR2, SPC1, ILV3, YJR023C, SSC1, CYC1, IME1, AIM25, RSM26, SOD1, ATP2, RPS5, XPT1, HOM6, IPA1, PMT4,
RPS4A, SOR1, MPH3, COS9, JEN1, ADD66, MNN4, FAT3, YKL165C-A, RPS27A, SDH1, SDH3, OAC1, HAP4, CWP2, CWP1, MBR1, CYT2, SRX1, YKL066W, MSN4, TMA19, YKL031W, PAN3, ATP7,
RPL14A, MET14, PRY2, DAL80, UIP5, HFL1, MRS4, YSR3, RPS21A, YKR075C, MRPL20, TVP38, PTR2, RPL40B, MHT1, MMP1, AQY2, COF1, LDB18, RTT109, THI73, PAM18, PSR2, IZH3, COX12,
NFG1, RPL22A, GAL2, YLR112W, YPS1, YPS3, YLR140W, SPE4, SHH4, RPS31, YLR177W, SAM1, RPL37A, COQ9, YLR202C, FRE1, CCC1, GSY2, RPS28B, YLR297W, YLR311C, ATG39, RPL38, NMA1, REC102,
RPS25B, RPP0, GAS2, DIC1, NMD4, GRX8, RPS29A, ATP10, CST9, COX8, VMA6, YML131W, PGA3, PHO84, AIM33, CFF1, CPR3, RPS1B, GAL80, AIM32, CAT2, TSA1, RPS18B, RPS17A, OST6,
CLU1, MRPL3, RCH1, IMP2, ISF1, PDL32, YMR103C, YPK2, PGM2, ASC1, ASI1, DPI35, RPS16A, IMP1, YMR155W, AIM36, YMR196W, YMR206W, YMR209C, EFR3, GAS3, ERG8, RPS10B, RNA1, YHM2,
COX7, PPA2, SCS7, RCE1, CAT8, YMR304C-A, SCW10, GAS1, ELP6, YMR315W, ADH6, YNL319W, RPS19B, RPL18B, TOS6, PCL1, MRPL10, WSC2, MET2, PDR17, ORC5, LTO1, LAP3, DUG3, YNL184C,
RPS3, YNL170W, RPL42A, MPF1, YNL134C, TOM22, MRP35, LEU4, MIC27, RPS7B, MLF3, MSK1, RPL9B, POR1, COX5A, GPI15, YNL033W, ATO2, SWM2, MRPS12, YNR061C, PDR18, RPL25, SMF1, RPS19A,
RPL18A, DSC2, MET22, ARG1, GSH2, YOL024W, CSI2, IZH2, YOR008W-B, HSP10, ATX2, LPX1, ECM3, RPS7A, CRC1, OST2, LEU9, GCY1, CAT5, LSC1, MRPL23, GET4, GAC1, RPS30B, TUF1,
YOR203W, ODC2, ISU2, MCP1, RPL33B, RBL2, TPO4, RDL2, MBF1, MSC6, SCP1, RPS12, ALD4, FRE3, FIT2, FIT3, FRE5, SAM3, YPL264C, GAL4, CIN2, USV1, FLC1, RPL1A, RKM1,
YIG1, RTC6, SVS1, KES1, POC4, RPL33A, ODC1, YPL113C, MGR2, EEB1, ATP4, HTC1, RGL1, GRX5, SUR1, LEE1, MRX11, HST2, RET3, PDH1, HAL1, ATP20, CSR2, SPE3, VPS69,
MRI1, ANT1, NAT3, RPS23B, YPR146C, YPR147C, NCA2, KRE6, GPH1, MRP2, OPT2, SNR87, YAL037W, CYS3, KTD1, DFP2, MST28, YBL109W, ATP1, BNA4, RPL23A, RPS8A, HEK2, PET9, POP8,
HTA2, NTH2, GAL7, GAL10, GAL1, FUR4, POA1, OLA1, YBR027C, YPK3, EDS1, FAT1, CST26, REG2, KHA1, ARG3, BNA3, YHC3, KAR2, YDR003W-A, MHF2, CSH1, GIP2, YOR032W-A, YOR381W-A,
COA2, MNC1, AAP1, YGR161W-C, COX26, WIP1, MRA1, YAL026C-A, YBR056C-B, YBR076C-A, YEL008C-A, YFR052C-A, YHR032W-A, YIL100C-A

Microarray analysis - wt vs TF mutant (indirect evidence; Lewis 2012, PMID 23275883). Strain S288c. Condition: YPD medium; mid-log phase. Genes negatively regulated (202):
CMD1, AGP2, SEC66, AIM4, RCF3, APM3, CIT2, DFP3, RVS161, ADP1, CWH43, RHB1, PHO87, YDL241W, PHO13, DLD2, DHH1, RPC53, LDB17, NUR1, PTC1, ARO3, EHD3, ENA5, RLI1,
TMN2, VBA4, SAC6, YDR222W, PRP42, BUD26, HSP78, CCC2, FCF1, RPN9, FDC1, AVT2, RSM18, HOM3, PIC2, ALD5, AVT6, COM2, GLC7, YER134C, FTR1, LSM5, OXA1, ISC10, IRC7,
ANK1, YGL193C, TPN1, SCS3, YGL109W, USE1, NPY1, YGL039W, STT3, PMC1, ERG26, EAT1, YGR045C, LST7, VHT1, CLB1, ERG1, XKS1, DIE2, MIC26, MES1, VMR1, AIM17, YAP3, QCR10,
INM1, QNS1, CAB2, YJL213W, LCB3, UTR1, ARP3, MIR1, LIH1, ABM1, NMD5, FRE2, DOA1, HYM1, TPO5, YKL091C, PTM1, IRC19, ORC3, TEN1, ICT1, TIS11, YLR152C, SYM1, NEJ1,
SMD2, NNT1, CDA2, TMA10, ATR1, COQ5, VPS9, ITT1, ADI1, FMS1, CSI1, ARP9, FET3, RNA14, SEC14, ERG29, YMR187C, ERG12, YMR253C, PET111, RFA2, MRPS18, CUS2, YNL276C, TEX1,
ATG4, MRX7, ASI2, AVT4, ALG11, TIM23, MNT4, YOL150C, BSC6, SHR5, NUF2, APM4, RRT8, TLG2, CMK2, YOL014W, MDM12, KTR1, RIO1, RPS28A, GSP2, WTM1, YOR277C, HUA2, PYK2,
YOR385W, FAS2, YPL229W, CBP3, ATG29, ATG5, UME1, CQD1, ELP3, RPS9A, GPI2, LCL1, OAZ1, GLD1, AI1, BI3, COX2, COX3, TPD3, SWD1, KIN3, ALG3, SEC17, MCM2, HTB2,
YBR053C, UBP14, YBR085C-A, AIM22, GYP6, CMI7, EMT4, SNR24, SNR36, SNR58, SNR72, SNR79, SUF9, YNCE0018W, YNCI0003C, YNCN0012C, YNCL0033C, YNCG0004W, YNCK0021W, YNCL0047W, YNCL0049C, YNCN0011W, YNCD0014C, YNCD0011W, YNCL0002C,
YNCG0046W, YNCG0042C

Microarray analysis - WT vs TF Deletion (indirect evidence; Lewis 2012, PMID 23275883). Strain BY4741. Condition: Grown in YPD [1% (w/v) yeast extract, 2% (w/v) bactopeptone, 2% (w/v) glucose] medium. Transcription factor gene deletion. Genes negatively regulated (153):
YBR116C, TKL2, ADH5, YBR191W-A, HMLALPHA1, YCL021W-A, RER1, HSP30, FMP45, RTN2, YDL158C, YDL016C, YDL011C, FMP16, YDR094W, RTN1, TIM11, HXT7, HXT6, SDH6, PDR15, TSA2, YEL073C, TCA17, CYC7,
TIR1, MIG3, ERG28, RGI1, YER135C, YER189W, YFL065C, YFL051C, HSP12, COS12, YPS5, YGL204C, CTT1, MPC3, HXT4, YIL025C, FLO11, ILM1, YKL111C, YKL070W, YKR075C, AQY2, TFS1, RPL37A, RSO55,
YLR296W, YLR444C, MSC1, TSL1, YML099W-A, PGM2, ALD3, YMR181C, GOT1, YMR304C-A, YGP1, CYB5, SNN1, EGO4, LYS9, MDH2, DDR2, ERP4, RSB1, YOR146W, ATG40, DCS2, IRC13, TIM18, YOR345C,
FEX1, SAR1, YPL197C, YPL142C, GRX5, ISA2, YPR130C, YPR136C, GPH1, YPR203W, AI5_ALPHA, AI5_BETA, ATP8, SNR161, SNR80, SNR82, SNR83, SNR86, SNR87, YRO2, AAC3, APQ13, TDH1, YBR196C-A, YCL012C,
YCR024C-B, SNR17B, YER053C-A, SNR17A, SNR190, TLC1, YGR109W-A, SNR11, RDN5-6, SNR14, YLR285C-A, SNR189, AMK1, YOL019W-A, SNR191, LSR1, YPR108W-A, SNR3, SNR32, SNR33, SNR35, SNR37, SNR42, SNR47, SNR49,
SNR5, SNR50, SNR51, SNR54, SNR56, SNR6, SNR64, SNR71, SNR77, SNR78, SNR9, SRG1, RDN5-1, YGL194C-A, MRA1, RDN5-2, RDN5-3, RDN5-4, RDN5-5, YBR076C-A, YDR406W-A, YDR524C-A, YER148W-A, YFR034W-A, YFR052C-A,
YHL030W-A, YIL030W-A, YPR170W-A

Microarray analysis - wt vs TF mutant (indirect evidence; Lewis 2012, PMID 23275883). Strain S288c. Condition: exposure to 5% ethanol for 30 min. Genes negatively regulated (250):
TOS1, ARC40, SSH1, APE3, YBR287W, COS2, GID7, ATG22, NFS1, ILV6, FEN2, ELO2, PER1, AAD3, AAD4, AIM6, SSB1, YDL199C, VMA1, AIT1, BPL1, VCX1, YDL086W, NPC2, TSC13,
YDR008C, PST2, PST1, UBC5, TMS1, YCF1, CTA1, PMT7, YFT2, EFT2, CIN10, IAT4, RPB7, THI74, NHX1, RIB3, ITR1, GNP1, EMI1, GRX2, HSP31, SIT1, CAN1, PRO3, CHO1,
HVG1, SAH1, RNR1, ILV1, KAP123, RSP5, PDA1, AAD16, AAD6, TUB2, STE2, ROG3, DUG1, BNA6, ADE57, ARO8, MPT5, ARO2, GPI10, YGL114W, VPS73, GUP1, HNM1, TRP5, PUF4,
ERG4, PMA1, TOM20, TPO2, VPS62, GPC1, CRH1, RTA1, TNA1, BGL2, MUP3, GUT1, SOD2, DED81, YHI9, MSC7, NAM8, YHR138C, AIM46, AVT7, SYG1, YKE4, PDR11, YIA6, GTT1,
YJL163C, SNA3, RPE1, YJL107C, GSH1, OST1, AVT1, TES1, GEF1, ADO1, ECM27, IBA57, MNS1, YJR146W, AAD10, ACP1, SPE1, ZRT3, YPF1, SFK1, GLG1, CCP1, ECM4, FRE6, GPI13,
POM33, FRE8, SHM2, PER33, EMP70, ALT1, ZRT2, ACS2, YEF3, YLR257W, CTS1, ECM38, NKP2, FKS1, ELO3, STP3, PUN1, GAB1, ALO1, IMD4, SUR7, APT1, CCS1, VBA1, YMR090W,
NCW1, NDE1, LDO45, TOM40, PFK2, GAD1, LCB1, PRC1, FKS3, DIA1, YMR316C-B, AAD14, EGT2, VNX1, MCK1, RIM21, ERG24, BOR1, LYP1, ZWF1, NAR1, ALG9, SSB2, YNL208W, CHS1,
MRPL19, PSD1, CPT1, EOS1, SUN4, LAP2, ARK1, PET8, PHO91, ALG12, HOL1, AIF1, AAD15, YOL153C, PEX11, VPS68, MCH4, YPQ1, GAS5, TAT2, PLB3, ALG6, ALG8, OST3, PFY1,
EFT1, SMP3, PDR5, HEM15, DED1, RCN2, YPK9, YOR292C, FEX2, MDL2, PPQ1, PEP4, TBF1, GLR1, PDR12, CIP1, AIM45, ATH1, YOP1, YPR053C, SMK1, YMC1, YPR063C, TKL1, ISR1,
ALE2, TPO3, TDA6, BET2, GDB1, AQY1, SGE1, FUN26, AVT5, PRX1, FMT1, COQ1, RCR1, FLR1, CDS1, CSG2, CHS2, BAP2, ECM33, TOK1, LAS21, YHR007C-A, SNR44, PLS1, ICR1
